Organisms with evidence: Chlamydomonas reinhardtii, Arabidopsis thaliana
Source: PlantCyc 17.0

Reactions in order:
1. aldehydo-D-ribose 5-phosphate + D-glyceraldehyde 3-phosphate + L-glutamine => H+ + pyridoxal 5'-phosphate + L-glutamate + phosphate + 3 H2O (EC 4.3.3.6)
   enzyme: pyridoxal 5'-phosphate synthase complex [Arabidopsis thaliana], encoded by PDX2 (AT5G60540); evidence: PMID 17468224, 16157873. Note: Pyridoxal 5'-phosphate (PLP) synthase is a protein complex composed of two subunits, PDX1 and PDX2. The PDX2 subunit functions as a glutaminase that deaminates glutamine to producing glutamate and ammonia. The ammonia is channeled to the active site of the PLP synthase subunit PDX1 (reviewed in [PMID 20089286, 17822383]). In Arabidopsis, there are three homologous genes encoding PDX1, PDX1.1, 1.2 and 1.3, and one gene encoding PDX2. In a yeast complementation experiment, PDX1.1 and PDX1.3 were able to restore the yeast PDX1 mutant. In addition, the Arabidopsis PDX2 was also able to complement the yeast PDX2 mutant. Enzyme activities of PDX1.1 and PDX1.3 were proved in an in vitro assay of the recombinant proteins [PMID 16157873, 17468224]. The activities observed were very similar with PDX1.1 and PDX1.3. Both proteins were able to accept either ribose 5-phosphate or ribulose 5-phosphate as the pentose sugar, and either glyceraldehyde 3-phosphate or dihydroxyacetone phosphate as the triose sugar, together with ammonia to form PLP. Whereas no preference was found for the triose, both proteins preferred ribose 5-phosphate to ribulose 5-phosphate. On the other hand, PDX1.2 was not active in the assay. Together with the genetic complementation data, PDX1.2 is not a functional PDX1. The glutaminase activity of PDX2 was also proven in an in vitro assay. Comparing to PDX2 of other organisms (i.e. B. subtilis and P. falciparum), the Arabidopsis PDX2 had a substantially lower Kcat whereas its Km for glutamine was in the same range of those reported from the microorganisms. In microorganisms, 12 PDX1 subunits assemble with 12 PDX2 subunits to form a highly conserved cogwheel-like structure. Although it is unknown how precisely the Arabidopsis PDX complex assembles, it was shown that optimum enzyme activity was achieved when PDX1 and PDX2 were in a 1:1 molar ratio.

Genes (1): PDX2

This is the pathway pyridoxal 5'-phosphate biosynthesis II

Identifier: PWY-6466
Pathway class: Vitamin B6 Biosynthesis
Linked pathways: D-glyceraldehyde 3-phosphate -> Glycolysis; D-ribose 5-phosphate -> pentose phosphate pathway (non-oxidative branch) I; L-glutamine -> L-glutamine biosynthesis I
Expected taxonomic range: Viridiplantae; Fungi; Archaea; Bacteria
References: PMID 15771487, 16157873, 7748903, 11701851, 16030023, 14585832, 18271580

Summary:
Pyridoxal-5'-phosphate (PLP, vitamin B6) is an essential cofactor in all living systems [PMID 7748903]. It plays an important role in amino acid and carbohydrate metabolism and has also been implicated in singlet oxygen resistance [PMID 11701851]. Some anaerobic bacteria, such as E. coli, synthsize pyridoxal 5'-phosphate from D-erythrose-4-phosphate and 1-deoxy-D-xylulose 5-phosphate in a multistep pathway, as described in pyridoxal 5'-phosphate biosynthesis I in MetaCyc. However, most bacteria, as well as archaebacteria, fungi, and plants synthesize PLP in a single complex reaction, as described in here. The reaction is catalyzed by the pyridoxal 5'-phosphate synthase complex, a dimeric complex that includes two different subunits [PMID 16030023]. The glutamine hydrolase subunit (encoded by pdxT) catalyzes the hydrolysis of L-glutamine, producing L-glutamate and ammonia [PMID 14585832]. The ammonia is not released from the enzyme - instead, it is channeled to the active site of the synthase subunit (pdxS) by a 100Å tunnel. The synthase subunit (Pdx1, pdxS) condenses the ammonium with D-ribose-5-phosphate and D-glyceraldehyde-3-phosphate in a complex series of reactions and produces pyridoxal 5'-phosphate [PMID 18271580]. The purified proteins have been used in vitro in a reconstituted system [PMID 15771487], and a detailed model for the enzyme's mechanism has been suggested [PMID 17189272, 18271580, 18260082, 18516049].
